A KEGG ortholog group

[Reactions catalysed]
  Reduced plastocyanin + Oxidized ferredoxin + hn <=> Oxidized plastocyanin + Reduced ferredoxin (R09542)

[Pathways]
  Photosynthesis (map00195)
  Metabolic pathways (map01100)

[Modules]
  Photosystem I (M00163)

[Functional classification]
  KEGG Orthology (KO) > Brite Hierarchies > Protein families: metabolism > Photosynthesis proteins
  Enzymes > 1. Oxidoreductases > 1.97  Other oxidoreductases > 1.97.1  Sole sub-subclass for oxidoreductases that do not belong in the other subclasses > 1.97.1.12  photosystem I
  Photosynthesis proteins > Photosystem and electron transport system > Photosystem I (P700 chlorophyll a) [OT] > Main subunits

This ortholog is photosystem I iron-sulfur center.
KEGG ortholog K02691
Symbol: psaC
EC: 1.97.1.12

[Genes in model organisms]
  Arabidopsis thaliana (thale cress): psaC
  Oryza sativa japonica (Japanese rice): psaC
  Synechocystis sp. PCC 6803: psaC

[Cross-references]
  COG: COG1145

[References]
  Steinmuller K. Identification of a second psaC gene in the cyanobacterium Synechocystis sp. PCC6803. Plant Mol Biol 20:997-1001 (1992) PMID:1463835
  Chitnis PR. PHOTOSYSTEM I: Function and Physiology. Annu Rev Plant Physiol Plant Mol Biol 52:593-626 (2001) doi:10.1146/annurev.arplant.52.1.593
  Yu J et al. Absence of PsaC subunit allows assembly of photosystem I core but prevents the binding of PsaD and PsaE in Synechocystis sp. PCC6803. Plant Mol Biol 29:331-42 (1995) PMID:7579183
